GTP cyclohydrolase 1 feedback regulatory protein (gene GCHFR, UniProt Q32L41, BMDBP01278)

Organism: Bos taurus
Type: enzyme
General function: Involved in protein binding
Specific function: Mediates tetrahydrobiopterin inhibition of GTP cyclohydrolase 1. This inhibition is reversed by L-phenylalanine (By similarity).

Reactions:
Formamidopyrimidine nucleoside triphosphate + Water => 2,5-Diaminopyrimidine nucleoside triphosphate + Formic acid
Guanosine triphosphate + Water => Formamidopyrimidine nucleoside triphosphate + Formic acid
2,5-Diaminopyrimidine nucleoside triphosphate => 2,5-Diamino-6-(5'-triphosphoryl-3',4'-trihydroxy-2'-oxopentyl)-amino-4-oxopyrimidine
2,5-Diamino-6-(5'-triphosphoryl-3',4'-trihydroxy-2'-oxopentyl)-amino-4-oxopyrimidine => Dihydroneopterin triphosphate + Water

Associated metabolites:
L-Phenylalanine